NFKB1 (Nuclear factor NF-kappa-B p105 subunit, NFKB1, UniProt P19838)

Organism: Homo sapiens

Function:
NF-kappa-B is a pleiotropic transcription factor present in almost all cell types and is the endpoint of a series of signal transduction events that are initiated by a vast array of stimuli related to many biological processes such as inflammation, immunity, differentiation, cell growth, tumorigenesis and apoptosis. NF-kappa-B is a homo- or heterodimeric complex formed by the Rel-like domain-containing proteins RELA/p65, RELB, NFKB1/p105, NFKB1/p50, REL and NFKB2/p52 and the heterodimeric p65-p50 complex appears to be most abundant one. The dimers bind at kappa-B sites in the DNA of their target genes and the individual dimers have distinct preferences for different kappa-B sites that they can bind with distinguishable affinity and specificity. Different dimer combinations act as transcriptional activators or repressors, respectively. NF-kappa-B is controlled by various mechanisms of post-translational modification and subcellular compartmentalization as well as by interactions with other cofactors or corepressors. NF-kappa-B complexes are held in the cytoplasm in an inactive state complexed with members of the NF-kappa-B inhibitor (I-kappa-B) family. In a conventional activation pathway, I-kappa-B is phosphorylated by I-kappa-B kinases (IKKs) in response to different activators, subsequently degraded thus liberating the active NF-kappa-B complex which translocates to the nucleus. NF-kappa-B heterodimeric p65-p50 and RelB-p50 complexes are transcriptional activators. The NF-kappa-B p50-p50 homodimer is a transcriptional repressor, but can act as a transcriptional activator when associated with BCL3. NFKB1 appears to have dual functions such as cytoplasmic retention of attached NF-kappa-B proteins by p105 and generation of p50 by a cotranslational processing. The proteasome-mediated process ensures the production of both p50 and p105 and preserves their independent function, although processing of NFKB1/p105 also appears to occur post-translationally. p50 binds to the kappa-B consensus sequence 5'-GGRNNYYCC-3', located in the enhancer region of genes involved in immune response and acute phase reactions. In a complex with MAP3K8, NFKB1/p105 represses MAP3K8-induced MAPK signaling; active MAP3K8 is released by proteasome-dependent degradation of NFKB1/p105.

Reactions it takes part in:
Ras-related C3 botulinum toxin substrate 1 => NFKB1